Reaction: H2O + N-Acetyl-S-(1-hydroxy-2-oxopropyl)cysteine <-> Lactate + N-Acetylcysteine (SABIO-RK)
MetaNetX Reaction: MNXR172225

Homo sapiens: protein deglycase (EC 3.5.1.124).
  N-Acetyl-S-(1-hydroxy-2-oxopropyl)cysteine + H2O => N-Acetylcysteine + Lactate; recombinant; pH 7, 22 °C; Km(N-Acetyl-S-(1-hydroxy-2-oxopropyl)cysteine) 0.00032 M, kcat 0.42 s^-1
Also curated for: Homo sapiens EC 3.5.1.124 protein deglycase (PMID 25416785).